References for The Pilosulin (Pilosulin) Family (TC 1.C.51)
===========================================================

Kourie, J.I. and A.A. Shorthouse. (2000). Properties of cytotoxic peptide-formed ion channels. Am. J. Physiol. Cell Physiol. 278: C1063-C1087.